NMI: pathway-derived functional interactions
Reactome functional interaction network. Organism: Homo sapiens.

- NMI is acted on by [expression control] STAT1, STAT2.